# RUNX2 (RUNX family transcription factor 2)

Organism: Homo sapiens
Source: OmniPath curated transcription factor targets

Targets, with the resources that list them (20):
- ELANE (elastase, neutrophil expressed): CollecTRI, DoRothEA, SIGNOR, TRRUST; PMID 14594802
- VEGFC (vascular endothelial growth factor C): CollecTRI, DoRothEA, SIGNOR, TRRUST; PMID 22641097
- SP7 (Sp7 transcription factor): CollecTRI, DoRothEA, ExTRI, NTNU.Curated, SIGNOR, TFactS, TRRUST; PMID 16574347, 18331818
- MMP13 (matrix metallopeptidase 13): CollecTRI, DoRothEA, ExTRI, KEGG, NTNU.Curated, SIGNOR, TFactS, TRRUST; PMID 10330183, 10671545, 10891395, 11641401, 11691923, 14982932, 15084595, 15564063 and 9 more
- ESR1 (estrogen receptor 1): CollecTRI, DoRothEA, DoRothEA-A, ExTRI, HTRI, HTRIdb, NTNU.Curated, TFactS, TRRUST; PMID 17350616
- KLK3 (kallikrein related peptidase 3): CollecTRI, DoRothEA, ExTRI, NTNU.Curated, TRRUST; PMID 16237704
- AR (androgen receptor): CollecTRI, DoRothEA, TRRUST; PMID 24648349
- PTH (parathyroid hormone): CollecTRI, DoRothEA, TRRUST; PMID 11814673
- IBSP (integrin binding sialoprotein): CollecTRI, DoRothEA, DoRothEA-A, ExTRI, GEREDB, HTRI, HTRIdb, NTNU.Curated, Pavlidis2021, TRRUST; PMID 10027904, 11283267, 12750290, 14667142, 16000302, 17352650, 17956871, 18459139 and 4 more
- SNAI3 (snail family transcriptional repressor 3): CollecTRI, DoRothEA, SIGNOR, TRRUST; PMID 22641097
- PIP (prolactin induced protein): CollecTRI, DoRothEA, ExTRI, NTNU.Curated, TRRUST; PMID 21809344
- LRP5 (LDL receptor related protein 5): CollecTRI, DoRothEA, ExTRI, NTNU.Curated, TRRUST; PMID 21542013
- LGALS3 (galectin 3): CollecTRI, DoRothEA, ExTRI, NTNU.Curated, TFactS, TRRUST; PMID 18438928, 19020999
- MMP2 (matrix metallopeptidase 2): CollecTRI, DoRothEA, SIGNOR, TRRUST; PMID 22641097
- SNAI2 (snail family transcriptional repressor 2): CollecTRI, DoRothEA, SIGNOR, TRRUST; PMID 22641097
- SPP1 (secreted phosphoprotein 1): CollecTRI, ExTRI, GEREDB, NTNU.Curated, SIGNOR, TFactS; PMID 11331591, 14506237, 16195230, 16670084, 18410224, 19259985, 19649655, 19903460 and 5 more
- TWIST1 (twist family bHLH transcription factor 1): CollecTRI, DoRothEA, SIGNOR, TRRUST; PMID 22641097
- IHH (Indian hedgehog signaling molecule): CollecTRI, DoRothEA, ExTRI, NTNU.Curated, TRRUST; PMID 15107406, 21328448
- VEGFA (vascular endothelial growth factor A): CollecTRI, DoRothEA, ExTRI, GEREDB, NTNU.Curated, SIGNOR, TRRUST; PMID 15107836, 16166639, 19509297, 19915614, 21793044, 22351759, 22641097, 22828990
- PLAU (plasminogen activator, urokinase): CollecTRI, DoRothEA, TRRUST; PMID 18331818
